The model for the regulatory network integrating three candidate TFs (YiaJ, YdcI, and YeiE) and their biological functions in E. coli K-12 MG1655
Systematic discovery of uncharacterized transcription factors in Escherichia coli K-12 MG1655. Ye Gao, et al. Nucleic Acids Res. 2018 Nov 16;46(20):10682-10696. PMC6237786, F7

The model for the regulatory network integrating three candidate TFs (YiaJ, YdcI, and YeiE) and their biological functions in E. coli K-12 MG1655. (A) YiaJ is a regulator that controls the operon yiaK-yiaL-yiaM-yiaN-yiaO-lyxK-sgbH-sgbU-sgbE in the catabolism pathway. (B) YdcI inhibits the transcription of target gene gltA, resulting in the down-regulation of citrate synthase that is required in the TCA cycle. (C) YdcI binds to genomic DNA and activates target genes nhaA, dtpA, lldP, and gltP that are responsible for proton transfer. (D) YeiE affects multiple transporters (amino acids, inorganic ions, lipids) and metabolic processes, maintaining iron homeostasis at iron-limited conditions.

Text mining of the figure suggests these Homo sapiens genes: GLTP, THADA
